SK&F 81297
Homo sapiens, Comparative Toxicogenomics Database, MeSH C067113

SK&F 81297 affects the localization of protein:
- DRD1 (PMID 15985612)

Interactions in context:
- 1-propyl-5-(3-p-tolylisoxazol-5-yl)-1,2,3,6-tetrahydropyridine inhibits the reaction [SK&F 81297 promotes the reaction [[SIGMAR1 protein binds to DRD1 protein] which results in increased phosphorylation of and results in increased activity of MAPK1 protein]] (PMID 20956312)
- 1-propyl-5-(3-p-tolylisoxazol-5-yl)-1,2,3,6-tetrahydropyridine inhibits the reaction [SK&F 81297 promotes the reaction [[SIGMAR1 protein binds to DRD1 protein] which results in increased phosphorylation of and results in increased activity of MAPK3 protein]] (PMID 20956312)
- SCH 23390 inhibits the reaction [SK&F 81297 affects the localization of DRD1 protein] (PMID 15985612)
- SCH 23390 inhibits the reaction [SK&F 81297 promotes the reaction [[SIGMAR1 protein binds to DRD1 protein] which results in increased phosphorylation of and results in increased activity of MAPK1 protein]] (PMID 20956312)
- SCH 23390 inhibits the reaction [SK&F 81297 promotes the reaction [[SIGMAR1 protein binds to DRD1 protein] which results in increased phosphorylation of and results in increased activity of MAPK3 protein]] (PMID 20956312)
- SK&F 81297 binds to and results in increased activity of DRD1 protein (PMID 15985612)
- SK&F 81297 promotes the reaction [[SIGMAR1 protein binds to DRD1 protein] which results in increased phosphorylation of and results in increased activity of MAPK1 protein] (PMID 20956312)
- SK&F 81297 promotes the reaction [[SIGMAR1 protein binds to DRD1 protein] which results in increased phosphorylation of and results in increased activity of MAPK3 protein] (PMID 20956312)
